References for The Mitochondrial Metalloendopeptidase OMA1 (OMA1) Family (TC 8.A.150)

Alavi, M.V. (2020). OMA1-An integral membrane protease? Biochim. Biophys. Acta. Proteins Proteom 1869: 140558. [Epub: Ahead of Print]
Desmurs, M., M. Foti, E. Raemy, F.M. Vaz, J.C. Martinou, A. Bairoch, and L. Lane. (2015). C11orf83, a mitochondrial cardiolipin-binding protein involved in bc1 complex assembly and supercomplex stabilization. Mol. Cell Biol. 35: 1139-1156.
Fessler, E., E.M. Eckl, S. Schmitt, I.A. Mancilla, M.F. Meyer-Bender, M. Hanf, J. Philippou-Massier, S. Krebs, H. Zischka, and L.T. Jae. (2020). A pathway coordinated by DELE1 relays mitochondrial stress to the cytosol. Nature 579: 433-437.
Guo, X., G. Aviles, Y. Liu, R. Tian, B.A. Unger, Y.T. Lin, A.P. Wiita, K. Xu, M.A. Correia, and M. Kampmann. (2020). Mitochondrial stress is relayed to the cytosol by an OMA1-DELE1-HRI pathway. Nature 579: 427-432.
Head, B., L. Griparic, M. Amiri, S. Gandre-Babbe, and A.M. van der Bliek. (2009). Inducible proteolytic inactivation of OPA1 mediated by the OMA1 protease in mammalian cells. J. Cell Biol. 187: 959-966.
Jiang, X., H. Jiang, Z. Shen, and X. Wang. (2014). Activation of mitochondrial protease OMA1 by Bax and Bak promotes cytochrome c release during apoptosis. Proc. Natl. Acad. Sci. USA 111: 14782-14787.
Krakowczyk, M., A.M. Lenkiewicz, T. Sitarz, D. Malinska, M. Borrero, B.H.M. Mussulini, V. Linke, A.A. Szczepankiewicz, J.M. Biazik, A. Wydrych, H. Nieznanska, R.A. Serwa, A. Chacinska, and P. Bragoszewski. (2024). OMA1 protease eliminates arrested protein import intermediates upon mitochondrial depolarization. J. Cell Biol. 223:.